MNXR118886: reaction in the MetaNetX namespace

Reaction: 20-hydroxyecdysonate (MNXM147753) + an oxidized flavin (MNXM729100) + H2O (WATER) = 20-hydroxyecdysone-26-aldehyde (MNXM147754) + a reduced flavin (MNXM728238) + O2 (MNXM735438)
Not balanced or not checked.
Compounds:
- 20-hydroxyecdysonate (MNXM147753; metacycM:CPD-15602), C27H41O9, charge -1, SMILES CC(O)(CC[C@@H](O)C(C)(O)[C@H]1CC[C@@]2(O)C3=CC(=O)[C@@H]4C[C@@H](O)[C@@H](O)C[C@]4(C)[C@H]3CC[C@]12C)C(=O)[O-]
- an oxidized flavin (MNXM729100; chebi:60531), C12H8N4O2*, charge -1, SMILES [*]N1C2=CC(C)=C(C)C=C2N=C2C(=O)[N-]C(=O)N=C21
- H2O (WATER; mnx:WATER), H2O, charge 0, SMILES [H]O[H]
- 20-hydroxyecdysone-26-aldehyde (MNXM147754; metacycM:CPD-15603), C27H42O8, charge 0, SMILES CC(O)(C=O)CC[C@@H](O)C(C)(O)[C@H]1CC[C@@]2(O)C3=CC(=O)[C@@H]4C[C@@H](O)[C@@H](O)C[C@]4(C)[C@H]3CC[C@]12C
- a reduced flavin (MNXM728238; chebi:62787), C12H11N4O2*, charge 0, SMILES [*]N1C2=CC(C)=C(C)C=C2NC2=C1NC(=O)NC2=O
- O2 (MNXM735438; chebi:15379), O2, charge 0, SMILES O=O

The same reaction in each source database:
- MetaCyc RXN-14739: 20-hydroxyecdysone-26-aldehyde + a reduced [NADPH-hemoprotein reductase] + dioxygen => 20-hydroxyecdysonate + an oxidized [NADPH-hemoprotein reductase] + H2O + H+
